Reaction catalysed:
- an aldopyranose + NADP(+) = aldono-1,5-lactone + NADPH + H(+)
- an aldopyranose + NAD(+) = aldono-1,5-lactone + NADH + H(+)
Rhea reactions: D-xylose + NAD(+) = D-xylono-1,5-lactone + NADH + H(+) (RHEA:13861); D-glucose + NAD(+) = D-glucono-1,5-lactone + NADH + H(+) (RHEA:14293); D-glucose + NADP(+) = D-glucono-1,5-lactone + NADPH + H(+) (RHEA:14405); an aldopyranose + NAD(+) = aldono-1,5-lactone + NADH + H(+) (RHEA:15917); alpha-L-arabinopyanose + NAD(+) = L-arabinono-1,4-lactone + NADH + H(+) (RHEA:17925); D-galactose + NADP(+) = D-galactono-1,5-lactone + NADPH + H(+) (RHEA:18625); D-xylose + NADP(+) = D-xylono-1,5-lactone + NADPH + H(+) (RHEA:22000); an aldopyranose + NADP(+) = aldono-1,5-lactone + NADPH + H(+) (RHEA:36587); D-galactose + NAD(+) = D-galactono-1,5-lactone + NADH + H(+) (RHEA:42392)
Cofactors recorded on its proteins: Zn(2+) (1)

Swiss-Prot proteins (1 in 1 organisms):
- Saccharolobus solfataricus (Sulfolobus solfataricus): gdh (O93715)

This is EC 1.1.1.359, aldose 1-dehydrogenase [NAD(P)(+)].
Class: Oxidoreductases (EC 1.-.-.-) > Acting on the CH-OH group of donors (EC 1.1.-.-) > With NAD(+) or NADP(+) as acceptor (EC 1.1.1.-)
Comments:
- The enzyme from the archaeon Sulfolobus solfataricus shows broad specificity toward aldoses (D-glucose, D-galactose, D-xylose, L-arabinose, 6-deoxy-D-glucose, D-fucose) and can utilize NAD(+) and NADP(+) with similar catalytic efficiency.
- It is involved in aldose catabolism via the branched variant of the Entner-Doudoroff pathway.
